MNXR105489: ATP-binding Cassette (ABC)

Reaction: H(+) [side 1] + ADP [side 1] + (6Z,9Z,12Z,15Z)-octadecatetraenoate [side 2] + phosphate [side 1] = ATP [side 1] + (6Z,9Z,12Z,15Z)-octadecatetraenoate [side 1] + H2O [side 1]
Mass and charge balanced. Transport between compartments.
Compounds:
- H(+) (MNXM1; mnx:PROTON), H, charge 1, SMILES [H+]
- ADP (MNXM40333; chebi:456216), C10H12N5O10P2, charge -3, SMILES NC1=NC=NC2=C1N=CN2[C@@H]1O[C@H](COP(=O)([O-])OP(=O)([O-])[O-])[C@@H](O)[C@H]1O
- (6Z,9Z,12Z,15Z)-octadecatetraenoate (MNXM5608; chebi:77222), C18H27O2, charge -1, SMILES CC/C=C\C/C=C\C/C=C\C/C=C\CCCCC(=O)[O-]
- phosphate (MNXM9; chebi:43474), HO4P, charge -2, SMILES [H]OP(=O)([O-])[O-]
- ATP (MNXM3; chebi:30616), C10H12N5O13P3, charge -4, SMILES NC1=NC=NC2=C1N=CN2[C@@H]1O[C@H](COP(=O)([O-])OP(=O)([O-])OP(=O)([O-])[O-])[C@@H](O)[C@H]1O
- H2O (WATER; mnx:WATER), H2O, charge 0, SMILES [H]O[H]
EC numbers: 3.A.1.211.1

The same reaction in each source database:
- BiGG r1517 (ATP-binding Cassette (ABC)): ADP C10H12N5O10P2 [cytosol] + H+ [cytosol] + Phosphate [cytosol] + Stearidonic acid C18:4, n-3 [extracellular] = ATP C10H12N5O13P3 [cytosol] + H2O H2O [cytosol] + Stearidonic acid C18:4, n-3 [cytosol]
- VMH r1517: Water [cytosol] + ATP [cytosol] + stearidonic acid C18:4, n-3 [cytosol] => h [cytosol] + ADP [cytosol] + hydrogenphosphate [cytosol] + stearidonic acid C18:4, n-3 [extracellular]
